A mathematical model
Converted automatically from a diagram. The converter did not recognize some arrows, so a reaction below may stand for an inhibition or another kind of link.


Species
- CYP2B6: symbol species_0; initial 0; GeneID 1555
- Cotinine: symbol species_1; initial 0; HMDB HMDB0001046
- ccf01: symbol species_2; initial 0
- CYP2A6: symbol species_3; initial 0; GeneID 1548
- UGT1A9: symbol species_4; initial 0; GeneID 54600
- Nornicotine: symbol species_5; initial 0; HMDB HMDB0001126
- Cotinine N-oxide: symbol species_6; initial 0; HMDB HMDB0001411
- CYP2A6: symbol species_7; initial 0; GeneID 1548
- Nicotine-Gluc: symbol species_8; initial 0; HMDB HMDB0001272
- 3'-Hydroxycotinine glucuronide: symbol species_9; initial 0; HMDB HMDB0001204
- Nicotine-N-oxide: symbol species_10; initial 0; HMDB HMDB0001497
- FMO3: symbol species_11; initial 0; GeneID 2328
- ba116: symbol species_12; initial 0
- Cotinineglucuronide: symbol species_13; initial 0; HMDB HMDB0001013
- 3'-Hydroxycotinine: symbol species_14; initial 0; HMDB HMDB0001390
- Nicotine: symbol species_15; initial 0; HMDB HMDB0001934
- 5'-Hydroxycotinine: symbol species_16; initial 0; HMDB HMDB0001427
- Nicotine iminium ion: symbol species_17; initial 0; HMDB HMDB0001010
- UGT1A4: symbol species_18; initial 0; GeneID 54657
- AOX1: symbol species_19; initial 0; GeneID 316

Reactions
1. id1e624d4b: 3'-Hydroxycotinine <=> 3'-Hydroxycotinine
2. idb0961cc3: Cotinine N-oxide <=> Cotinine N-oxide
3. id31efe745: 5'-Hydroxycotinine <=> 5'-Hydroxycotinine
4. id40cb18b1 (biochemical reaction): Nicotine => Nicotine iminium ion
   catalyst: ba116
5. id9d06dec1 (biochemical reaction): Cotinine => 5'-Hydroxycotinine
   catalyst: CYP2A6 (species_3)
6. idc005334f (biochemical reaction): Nornicotine => Nornicotine
7. idf76e3d2e (biochemical reaction): 3'-Hydroxycotinine => 3'-Hydroxycotinine glucuronide
8. ide65566fe: Cotinineglucuronide <=> Cotinineglucuronide
9. id897f2ea7: Nornicotine <=> Nornicotine
10. id92b39cf9: Nicotine-Gluc <=> Nicotine-Gluc
11. id287d8ec9 (biochemical reaction): Nicotine => Nornicotine
12. ida830b2a7 (biochemical reaction): Cotinine => Cotinineglucuronide
   catalyst: ccf01
13. id550f9c16 (biochemical reaction): Cotinine => Cotinine N-oxide
14. idd5891279: Nicotine-N-oxide <=> Nicotine-N-oxide
15. ida840ab26 (biochemical reaction): Nicotine => Nicotine-Gluc
   catalyst: ccf01
16. id93f790b3: Cotinine <=> Cotinine
17. id29d07d3f: 3'-Hydroxycotinine glucuronide <=> 3'-Hydroxycotinine glucuronide
18. id9e72607f (biochemical reaction): Nicotine iminium ion => Cotinine
   catalyst: AOX1
19. id54ab0d28 (biochemical reaction): Nornicotine => Nornicotine
20. id7c70628e (biochemical reaction): Cotinine => Nornicotine
   catalyst: CYP2A6 (species_3)
21. id8d074529 (biochemical reaction): Nicotine-N-oxide => Nicotine
22. idb96ead43 (biochemical reaction): Nicotine => Nicotine-N-oxide
   catalyst: FMO3
23. ida07b9435 (biochemical reaction): Cotinine => 3'-Hydroxycotinine
   catalyst: CYP2A6 (species_3)

This is WP1600 (SBML model, repository egonw/xenobiotic-metabolism).

Publication: PMID 19184645, PMID 15734728

Nicotine results in many metabolites after metabolization in the liver. Nicotine is the main factor behind smoking addiction, therefore nicotine supplements can be used to stop smoking.
Nicotine is metabolized by several enzymes in the liver such as the CYP2A6 enzyme. CYP2A6 is a xenobiotic (xenos = foreigner, bios = life) metabolizer.
How well nicotine can be metabolized by the human body is not standard and depends on racial, gender, genetic and environmental factors. The cotinine metabolite seen above in the center of the nicotine metabolism pathway is a smoking biomarker and can been measured in various tissues such as blood, urine and sweat. Metabolic Process
[CONVERSION:id7c70628e] Curved connections are not supported. [CONVERSION:id9d06dec1] Curved connections are not supported. [CONVERSION:ida07b9435] Curved connections are not supported. [CONVERSION:ida830b2a7] Curved connections are not supported. [CONVERSION:ida840ab26] Curved connections are not supported. [CONVERSION:idf76e3d2e] Curved connections are not supported. [-:-] Unknown gpml interaction type: mim-translocation [LINE:id31efe745] Curved connections are not supported. [-:-] Unknown gpml interaction type: mim-translocation [LINE:id1e624d4b] Curved connections are not supported. [-:-] Unknown gpml interaction type: mim-translocation [LINE:id29d07d3f] Curved connections are not supported. [ARROW:idc005334f] Curved connections are not supported. [-:-] Unknown gpml interaction type: mim-translocation [-:-] Unknown gpml interaction type: mim-translocation [ARROW:id8d074529] Curved connections are not supported. [-:-] Unknown gpml interaction type: mim-translocation [-:-] Unknown gpml interaction type: mim-translocation [-:-] Unknown gpml interaction type: mim-translocation [-:-] Unknown gpml interaction type: mim-translocation [LINE:id93f790b3] Curved connections are not supported. [LINE:id1e624d4b] Invalid interaction type. [LINE:idb0961cc3] Invalid interaction type. [LINE:ide65566fe] Invalid interaction type. [LINE:id31efe745] Invalid interaction type. [LINE:id93f790b3] Invalid interaction type. [LINE:id29d07d3f] Invalid interaction type. [LINE:idd5891279] Invalid interaction type. [LINE:id92b39cf9] Invalid interaction type. [LINE:id897f2ea7] Invalid interaction type.